EC 1.13.12.7: firefly luciferase

Other names: luciferase; Photinus-luciferin 4-monooxygenase (ATP-hydrolyzing); Photinus pyralis luciferase
Class: Oxidoreductases (EC 1.-.-.-) > Acting on single donors with incorporation of molecular oxygen (oxygenases). The oxygen incorporated need not be derived from O2 (EC 1.13.-.-) > With incorporation of one atom of oxygen (internal monooxygenases or internal mixed function oxidases) (EC 1.13.12.-)
Reaction catalysed:
- firefly D-luciferin + ATP + O2 = firefly oxyluciferin + hnu + AMP + CO2 + diphosphate
Rhea reactions: firefly D-luciferin + ATP + O2 = firefly oxyluciferin + hnu + AMP + CO2 + diphosphate (RHEA:10732)
Comments:
- The enzyme, which is found in fireflies (Lampyridae), is responsible for their biolouminescence.
- The reaction begins with the formation of an acid anhydride between the carboxylic group of D-firefly luciferin and AMP, with the release of diphosphate.
- An oxygenation follows, with release of the AMP group and formation of a very short-lived peroxide that cyclizes into a dioxetanone structure, which collapses, releasing a CO2 molecule.
- The spontaneous breakdown of the dioxetanone (rather than the hydrolysis of the adenylate) releases the energy (about 50 kcal/mole) that is necessary to generate the excited state of oxyluciferin.
- The excited luciferin then emits a photon, returning to its ground state.
- The enzyme has a secondary acyl-CoA ligase activity when acting on L-firefly luciferin.
Cofactors recorded on its proteins: Mg(2+) (5)

Swiss-Prot proteins (5 in 5 organisms):
- Aquatica lateralis (Heike firefly) (Luciola lateralis): Q01158
- Luciola mingrelica (Southern Russian firefly): Q26304
- Nipponoluciola cruciata (Genji firefly) (Luciola cruciata): P13129
- Photinus pyralis (Common eastern firefly) (Lampyris pyralis): P08659
- Photuris pensylvanica (Pennsylania firefly): Q27757
